Organism: Erwinia carotovora subsp. atroseptica SCRI1043
Source: RegPrecise 3
Regulator type: Transcription factor
Regulation mode: activator (repressor)
Size: 11 genes in 9 operons
Method: comparative genomics reconstruction; positions are relative to the first gene's start codon

Regulated operons:
Operon fadL
  Site: AACTGGTCTGATTTGTC at -96 (score 4.7)
  fadL (ECA3081): Long-chain fatty acid transport protein
Operon fadH
  Site: GACTCATCAGACCAGTT at -36 (score 4.4)
  fadH (ECA0655): 2,4-dienoyl-CoA reductase [NADPH] (EC 1.3.1.34)
Operon fadE
  Site: AACAGGTCAGACCTCTT at -129 (score 5.1)
  fadE (ECA3474): Acyl-CoA dehydrogenase, short-chain specific (EC 1.3.99.2)
Operon fadI-fadJ
  Site: ATCAGGTCTGACCTGTT at -53 (score 5)
  fadI (ECA3079): FadI component of anaerobic fatty acid oxidation complex
  fadJ (ECA3078): FadJ component of anaerobic fatty acid oxidation complex
Operon fadD
  Site: AACTGGTAAGCTGAGTT at -91 (score 4.7)
  fadD (ECA2372): Long-chain-fatty-acid--CoA ligase (EC 6.2.1.3)
Operon fadB-fadA
  Site: ATCTGGTCATACCAGAT at -43 (score 5)
  fadB (ECA0208): fatty oxidation complex, alpha subunit FadB
  fadA (ECA0207): fatty oxidation complex, beta subunit FadA
Operon fabA
  Site: AACTGGTTCAACCAGAC at -88 (score 3.8)
  fabA (ECA1748): 3-hydroxydecanoyl-[acyl-carrier-protein] dehydratase (EC 4.2.1.60)
Operon fadM
  Site: ATCAGGTCGTACCAGTT at -44 (score 4.4)
  fadM (ECA1154): Long-chain acyl-CoA thioesterase FadM (EC=3.1.2.-)
Operon fabB
  Site: GGCTGATCGGACTTGTT at -86 (score 3.3)
  fabB (ECA3063): 3-oxoacyl-(acyl carrier protein) synthase

Regulon: FadR regulon
Biological process: Fatty acid degradation
Effector: Palmitoyl-CoA; Oleoyl-CoA
Regulator family: GntR/Others
Regulator locus tag: ECA2360
Regulog: FadR - Enterobacteriales
